iRM23NL: Genome-scale metabolic model of Rothia mucilaginosa DSM20746 (BioModels MODEL2310240001): Metabolic pathways (part 1 of 2)
Organism: Rothia mucilaginosa ATCC 25296
279 reactions and 173 genes.

reaction | equation | compartment | EC | gene rule | PMID
Acetylornithine deacetylase | N2-Acetyl-L-ornithine + H2O => Acetate + Ornithine | cytosol | 3.5.1.14, 3.5.1.16 | argE [ROTMU0001_RS02580] | -
Acetate kinase | Acetate + ATP <=> Acetyl phosphate + ADP | cytosol | 2.7.2.1, 2.7.2.15 | ROTMU0001_RS01130 | -
Metb1 (rev) | O Acetyl L homoserine + L-Cysteine <=> Acetate + L-Cystathionine + H+ | cytosol | 2.5.1.48 | ROTMU0001_RS08860 | -
Cystathionine g lyase | L-Cystathionine + H2O => 2-Oxobutanoate + L-Cysteine + Ammonium | cytosol | 4.4.1.1 | ROTMU0001_RS08860 | -
2-aceto-2-hydroxybutanoate synthase | 2-Oxobutanoate + H+ + Pyruvate => (S)-2-Aceto-2-hydroxybutanoate + CO2 | cytosol | 2.2.1.6 | ilvN [ROTMU0001_RS05850] and ROTMU0001_RS05845 | -
Cysteine Desulfhydrase | L-Cysteine + H2O => Hydrogen sulfide + Ammonium + Pyruvate | cytosol | 4.4.1.1, 4.4.1.28, 4.4.1.8 | ROTMU0001_RS08860 | -
O acetylhomoserine  thiol  lyase | O Acetyl L homoserine + Hydrogen sulfide => Acetate + H+ + L-Homocysteine | cytosol | 2.5.1.49 | ROTMU0001_RS08320 or ROTMU0001_RS08860 | -
Methionine synthase | 5-Methyltetrahydrofolate + L-Homocysteine => H+ + L-Methionine + 5,6,7,8-Tetrahydrofolate | cytosol | 2.1.1.13 | - | -
Methionine adenosyltransferase | ATP + H2O + L-Methionine => S-Adenosyl-L-methionine + Phosphate + Diphosphate | cytosol | 2.5.1.6 | metK [ROTMU0001_RS08095] | -
Uroporphyrinogen methyltransferase | 2 S-Adenosyl-L-methionine + Uroporphyrinogen III => 2 S-Adenosyl-L-homocysteine + Dihydrosirohydrochlorin + H+ | cytosol | 2.1.1.107 | cobA [ROTMU0001_RS07790] | -
S-adenosylhomocysteine nucleosidase | S-Adenosyl-L-homocysteine + H2O => Adenine + S-Ribosyl-L-homocysteine | cytosol | 3.2.2.9 | mtnN [ROTMU0001_RS02260] | -
Adenine phosphoribosyltransferase | Adenine + 5-Phospho-alpha-D-ribose 1-diphosphate => AMP + Diphosphate | cytosol | 2.4.2.7, 2.4.2.8 | ROTMU0001_RS02035 | -
S-ribosylhomocysteine cleavage enzyme | S-Ribosyl-L-homocysteine => 4,5-dihydroxy-2,3-pentanedione + L-Homocysteine | cytosol | 4.4.1.21 | ROTMU0001_RS02265 | -
Sirohydrochlorin dehydrogenase (NAD) | Dihydrosirohydrochlorin + NAD+ => H+ + NADH + Sirohydrochlorin | cytosol | 1.3.1.76 | cobA [ROTMU0001_RS07790] | -
Sirohydrochlorin ferrochelatase | Fe2+ + Sirohydrochlorin => 3 H+ + Siroheme | cytosol | 4.99.1.4 | cobA [ROTMU0001_RS07790] | -
Methionine g lyase | L-Methionine + H2O => Methanethiol + Ammonium + 2-Oxobutanoate | cytosol | 4.4.1.11 | - | -
Formate-tetrahydrofolate ligase | ATP + Formate + 5,6,7,8-Tetrahydrofolate => 10-Formyltetrahydrofolate + ADP + Phosphate | cytosol | 6.3.4.3 | ROTMU0001_RS06470 | -
Phosphoribosylaminoimidazolecarboxamide formyltransferase | 10-Formyltetrahydrofolate + 5-Amino-1-(5-Phospho-D-ribosyl)imidazole-4-carboxamide => 5-Formamido-1-(5-phospho-D-ribosyl)imidazole-4-carboxamide + 5,6,7,8-Tetrahydrofolate | cytosol | 2.1.2.3 | purH [ROTMU0001_RS07270] | -
IMP cyclohydrolase | H2O + IMP <=> 5-Formamido-1-(5-phospho-D-ribosyl)imidazole-4-carboxamide | cytosol | 2.1.2.3, 3.5.4.10 | - | -
Glycine cleavage complex | S Aminomethyldihydrolipoylprotein CH6NS2X + 5,6,7,8-Tetrahydrofolate => Dihydrolipolprotein H2S2X + 5,10-Methylenetetrahydrofolate + Ammonium | cytosol | 2.1.2.10 | gcvT [ROTMU0001_RS04540] | -
Glycine-cleavage complex | Dihydrolipolprotein H2S2X + NAD+ => H+ + Lipoylprotein S2X + NADH | cytosol | 1.8.1.4 | ROTMU0001_RS03640 | -
Glycine-cleavage complex | Glycine + H+ + Lipoylprotein S2X => S Aminomethyldihydrolipoylprotein CH6NS2X + CO2 | cytosol | 1.4.4.2 | ROTMU0001_RS03640 | -
Glycine cleavage system, cytosol | CO2 + 5,10-Methylenetetrahydrofolate + NADH + Ammonium => Glycine + NAD+ + 5,6,7,8-Tetrahydrofolate | cytosol | 1.4.4.2, 1.8.1.4, 2.1.2.10 | gcvT [ROTMU0001_RS04540] | -
Glycine Cleavage System | Glycine + NAD+ + 5,6,7,8-Tetrahydrofolate => CO2 + 5,10-Methylenetetrahydrofolate + NADH + Ammonium | cytosol | 1.4.4.2, 1.8.1.4, 2.1.2.10 | (gcvH [ROTMU0001_RS01390] and gcvP [ROTMU0001_RS04535]) or (ROTMU0001_RS03640 and gcvT [ROTMU0001_RS04540]) | -
3-methyl-2-oxobutanoate hydroxymethyltransferase | 3-Methyl-2-oxobutanoate + H2O + 5,10-Methylenetetrahydrofolate => 2-Dehydropantoate + 5,6,7,8-Tetrahydrofolate | cytosol | 2.1.2.11 | panB [ROTMU0001_RS01585] | -
2-dehydropantoate 2-reductase | 2-Dehydropantoate + H+ + NADPH => NADP+ + (R)-Pantoate | cytosol | 1.1.1.169 | - | -
Pantothenate synthase | Beta-Alanine + ATP + (R)-Pantoate => AMP + H+ + (R)-Pantothenate + Diphosphate | cytosol | 6.3.2.1 | panC [ROTMU0001_RS00955] | -
Pantothenate kinase | ATP + (R)-Pantothenate => D-4'-Phosphopantothenate + ADP + H+ | cytosol | 2.7.1.33 | coaA [ROTMU0001_RS04785] | -
Glycine hydroxymethyltransferase, reversible | L-Serine + 5,6,7,8-Tetrahydrofolate <=> Glycine + H2O + 5,10-Methylenetetrahydrofolate | cytosol | 2.1.2.1 | glyA [ROTMU0001_RS07260] | -
Phosphoribosylglycinamide synthase | ATP + Glycine + 5-Phospho-beta-D-ribosylamine => ADP + N1-(5-Phospho-D-ribosyl)glycinamide + H+ + Phosphate | cytosol | 6.3.4.13 | purD [ROTMU0001_RS03850] | -
Phosphoribosylglycinamide formyltransferase | 10-Formyltetrahydrofolate + N1-(5-Phospho-D-ribosyl)glycinamide => N2-Formyl-N1-(5-phospho-D-ribosyl)glycinamide + H+ + 5,6,7,8-Tetrahydrofolate | cytosol | 2.1.2.2 | WP_005508977.1 | -
Methylenetetrahydrofolate dehydrogenase (NADP) | 5,10-Methylenetetrahydrofolate + NADP+ <=> 5,10-Methenyltetrahydrofolate + NADPH | cytosol | 1.5.1.5 | ROTMU0001_RS06470 | -
Methenyltetrahydrofolate cyclohydrolase | H2O + 5,10-Methenyltetrahydrofolate <=> 10-Formyltetrahydrofolate + H+ | cytosol | 1.5.1.15, 3.5.4.9 | ROTMU0001_RS06470 | -
Thymidylate synthase | DUMP + 5,10-Methylenetetrahydrofolate => 7,8-Dihydrofolate + DTMP | cytosol | 2.1.1.45 | ROTMU0001_RS04345 | -
Dihydrofolate reductase | 7,8-Dihydrofolate + H+ + NADPH => NADP+ + 5,6,7,8-Tetrahydrofolate | cytosol | 1.5.1.3 | ROTMU0001_RS04340 | -
DTMP kinase | ATP + DTMP <=> ADP + DTDP | cytosol | 2.7.4.12, 2.7.4.13, 2.7.4.9 | tmk [ROTMU0001_RS08855] | -
Nucleoside-diphosphate kinase (ATP:dTDP) | ATP + DTDP <=> ADP + DTTP | cytosol | 2.7.4.6 | - | -
Nucleoside triphosphate pyrophosphorylase (dttp) | DTTP + H2O => DTMP + H+ + Diphosphate | cytosol | 3.6.1.19, 3.6.1.9 | ROTMU0001_RS07190 | -
Cysteine synthase | O-Acetyl-L-serine + Hydrogen sulfide => Acetate + L-Cysteine + H+ | cytosol | 2.5.1.47, 2.5.1.65 | cysK [ROTMU0001_RS00185] or ROTMU0001_RS08320 or ROTMU0001_RS06650 | -
Cysteine oxidase | L-Cysteine + O2 => 3-Sulfino-L-alanine + H+ | cytosol | 1.13.11.20 | - | -
Thiosulfate Reductase | Oxidized glutathione + Hydrogen sulfide + Sulfite => 2 Reduced glutathione + Thiosulfate | cytosol | 2.8.1.3 | - | -
Glyoxalase I; Ni-dependent | (R)-S-Lactoylglutathione <=> Reduced glutathione + Methylglyoxal | cytosol | 4.4.1.5 | - | -
Aldose reductase (methylglyoxal) | H+ + Methylglyoxal + NADPH => Acetol cytosol + NADP+ | cytosol | 1.1.1.- | ROTMU0001_RS07305 or ROTMU0001_RS07635 | -
O-acetyl-L-serine sulfhydrylase | O-Acetyl-L-serine + Thiosulfate => Acetate + S-Sulfo-L-cysteine | cytosol | 2.5.1.47 | cysK [ROTMU0001_RS00185] | -
Acetolactate synthase | H+ + 2 Pyruvate => (S)-2-Acetolactate + CO2 | cytosol | 2.2.1.6 | ilvN [ROTMU0001_RS05850] | -
Ketol-acid reductoisomerase (2,3-dihydroxy-3-methylbutanoate) | (R)-2,3-Dihydroxy-3-methylbutanoate + NADP+ <=> (S)-2-Acetolactate + H+ + NADPH | cytosol | 1.1.1.383, 1.1.1.86 | ilvC [ROTMU0001_RS05855] | -
L-alanine transaminase | 2-Oxoglutarate + L-Alanine <=> L-Glutamate + Pyruvate | cytosol | 2.6.1.2 | ROTMU0001_RS04980 or dapC [ROTMU0001_RS05175] | -
Acetylornithine transaminase | N2-Acetyl-L-ornithine + 2-Oxoglutarate <=> N-Acetyl-L-glutamate 5-semialdehyde + L-Glutamate | cytosol | 2.6.1.11 | hemL [ROTMU0001_RS05355] | -
Aspartate transaminase | 2-Oxoglutarate + L-Aspartate <=> L-Glutamate + Oxaloacetate | cytosol | 2.6.1.1 | ROTMU0001_RS04385 | -
Glutamyl-tRNA synthetase | ATP + L-Glutamate + TRNA (Glu) => AMP + L-Glutamyl-tRNA(Glu) + Diphosphate | cytosol | 6.1.1.17, 6.1.1.24, 6.1.1.- | gluQRS [ROTMU0001_RS04150] | -
Glutamyl-tRNA reductase | L-Glutamyl-tRNA(Glu) + H+ + NADPH => L-Glutamate 1-semialdehyde + NADP+ + TRNA (Glu) | cytosol | 1.2.1.70 | - | -
Glutamate-1-semialdehyde aminotransferase | L-Glutamate 1-semialdehyde <=> 5-Amino-4-oxopentanoate | cytosol | 5.4.3.8 | - | -
Porphobilinogen synthase | 2 5-Amino-4-oxopentanoate => 2 H2O + H+ + Porphobilinogen | cytosol | 4.2.1.24 | - | -
Hydroxymethylbilane synthase | H2O + 4 Porphobilinogen => Hydroxymethylbilane + 4 Ammonium | cytosol | 2.5.1.61, 4.3.1.8 | ROTMU0001_RS05320 | -
Uroporphyrinogen-III synthase | Hydroxymethylbilane => H2O + Uroporphyrinogen III | cytosol | 4.2.1.75 | - | -
Ornithine transacetylase | N2-Acetyl-L-ornithine + L-Glutamate <=> N-Acetyl-L-glutamate + Ornithine | cytosol | 2.3.1.35 | - | -
Ornithine cyclodeaminase | Ornithine => Ammonium + L-Proline | cytosol | 4.3.1.12 | ROTMU0001_RS02405 | -
Proline dehydrogenase | FAD + L-Proline <=> 1-Pyrroline-5-carboxylate + FADH2 + H+ | cytosol | 1.5.-.-, 1.5.99.8 | ROTMU0001_RS01385 | -
Phenylalanine transaminase | 2-Oxoglutarate + L-Phenylalanine <=> L-Glutamate + Phenylpyruvate | cytosol | 2.6.1.1, 2.6.1.5, 2.6.1.57, 2.6.1.9 | ROTMU0001_RS04385 | -
Tyrosine transaminase | 2-Oxoglutarate + L-Tyrosine <=> 3-(4-Hydroxyphenyl)pyruvate + L-Glutamate | cytosol | 2.6.1.1, 2.6.1.5, 2.6.1.57, 2.6.1.9 | ROTMU0001_RS04385 | -
Glutamine synthetase | ATP + L-Glutamate + Ammonium => ADP + L-Glutamine + H+ + Phosphate | cytosol | 6.3.1.2 | glnA [ROTMU0001_RS01595] or glnA [ROTMU0001_RS05720] | -
Carbamoyl-phosphate synthase (glutamine-hydrolysing) | 2 ATP + L-Glutamine + H2O + Bicarbonate => 2 ADP + Carbamoyl phosphate + L-Glutamate + 2 H+ + Phosphate | cytosol | 6.3.5.5 | carB [ROTMU0001_RS06135] | -
Aspartate carbamoyltransferase | L-Aspartate + Carbamoyl phosphate => N-Carbamoyl-L-aspartate + H+ + Phosphate | cytosol | 2.1.3.2 | ROTMU0001_RS06155 | -
Dihydroorotase | N-Carbamoyl-L-aspartate + H+ => (S)-Dihydroorotate + H2O | cytosol | 3.5.2.3 | ROTMU0001_RS06150 | -
Dihydrofolate synthase | ATP + Dihydropteroate + L-Glutamate => ADP + 7,8-Dihydrofolate + H+ + Phosphate | cytosol | 6.3.2.12, 6.3.2.17 | ROTMU0001_RS07770 | -
Histidinol phosphate transaminase | L-Glutamate + 3-(Imidazol-4-yl)-2-oxopropyl phosphate <=> 2-Oxoglutarate + L-Histidinol phosphate | cytosol | 2.6.1.9 | ROTMU0001_RS00675 | -
Valine transaminase | 2-Oxoglutarate + L-Valine <=> 3-Methyl-2-oxobutanoate + L-Glutamate | cytosol | 2.6.1.42, 2.6.1.6 | ROTMU0001_RS00040 | -
2-isopropylmalate synthase | 3-Methyl-2-oxobutanoate + Acetyl-CoA + H2O => 3-Carboxy-3-hydroxy-4-methylpentanoate + CoA + H+ | cytosol | 2.3.3.13 | leuA [ROTMU0001_RS06005] | -
2-isopropylmalate hydratase | 2-Isopropylmaleate + H2O <=> 3-Carboxy-3-hydroxy-4-methylpentanoate | cytosol | 4.2.1.33 | leuC [ROTMU0001_RS00230] and leuD [ROTMU0001_RS00235] | -
Leucine transaminase | 2-Oxoglutarate + L-Leucine <=> 4-Methyl-2-oxopentanoate + L-Glutamate | cytosol | 2.6.1.42, 2.6.1.6, 2.6.1.67 | ROTMU0001_RS00040 | -
L leucine dehydrogenase | H2O + L-Leucine + NAD+ <=> 4-Methyl-2-oxopentanoate + H+ + NADH + Ammonium | cytosol | 1.4.1.9 | - | -
Glutamate racemase | L-Glutamate => D-Glutamate | cytosol | 5.1.1.3 | murI [ROTMU0001_RS01855] | -
UDP-N-acetylmuramoyl-L-alanyl-D-glutamate synthetase | ATP + D-Glutamate + UDP-N-acetylmuramoyl-L-alanine => ADP + H+ + Phosphate + UDP-N-acetylmuramoyl-L-alanyl-D-glutamate | cytosol | 6.3.2.9 | - | -
Histidinol-phosphatase | H2O + L-Histidinol phosphate => L-Histidinol + Phosphate | cytosol | 3.1.3.15 | ROTMU0001_RS05635 | -
Glutaminase | L-Glutamine + H2O => L-Glutamate + Ammonium | cytosol | 1.4.1.13, 1.4.7.1, 3.5.1.2, 3.5.1.38, 4.3.3.6, 6.3.4.2, 6.3.5.2, 6.3.5.4, 6.3.5.5 | ROTMU0001_RS02005 | -
Glutamine phosphoribosyldiphosphate amidotransferase | L-Glutamine + H2O + 5-Phospho-alpha-D-ribose 1-diphosphate => L-Glutamate + Diphosphate + 5-Phospho-beta-D-ribosylamine | cytosol | 2.4.2.14 | purF [ROTMU0001_RS03830] | -
Imidazole-glycerol-3-phosphate synthase | L-Glutamine + 5-[(5-phospho-1-deoxyribulos-1-ylamino)methylideneamino]-1-(5-phosphoribosyl)imidazole-4-carboxamide => 5-Amino-1-(5-Phospho-D-ribosyl)imidazole-4-carboxamide + D-erythro-1-(Imidazol-4-yl)glycerol 3-phosphate + L-Glutamate + H+ | cytosol | 2.4.2.-, 4.1.3.- | WP_044142247.1 | -
Imidazoleglycerol phosphate dehydratase | D-erythro-1-(Imidazol-4-yl)glycerol 3-phosphate => H2O + 3-(Imidazol-4-yl)-2-oxopropyl phosphate | cytosol | 4.2.1.19 | - | -
Malate dehydrogenase | L-Malate + NAD+ <=> H+ + NADH + Oxaloacetate | cytosol | 1.1.1.299, 1.1.1.37 | ROTMU0001_RS07830 or cas3g [ROTMU0001_RS00590] | -
1-deoxy-D-xylulose 5-phosphate synthase | Glyceraldehyde 3-phosphate + H+ + Pyruvate => CO2 + 1-deoxy-D-xylulose 5-phosphate | cytosol | 2.2.1.7 | - | -
1-deoxy-D-xylulose reductoisomerase | 1-deoxy-D-xylulose 5-phosphate + H+ + NADPH => 2-C-methyl-D-erythritol 4-phosphate + NADP+ | cytosol | 1.1.1.267 | - | -
2-C-methyl-D-erythritol 4-phosphate cytidylyltransferase | 2-C-methyl-D-erythritol 4-phosphate + CTP + H+ => 4-(cytidine 5'-diphospho)-2-C-methyl-D-erythritol + Diphosphate | cytosol | 2.7.7.60 | ispD [ROTMU0001_RS08885] | -
4-(cytidine 5'-diphospho)-2-C-methyl-D-erythritol kinase | 4-(cytidine 5'-diphospho)-2-C-methyl-D-erythritol + ATP => 2-phospho-4-(cytidine 5'-diphospho)-2-C-methyl-D-erythritol + ADP + H+ | cytosol | 2.7.1.148 | - | -
2-C-methyl-D-erythritol 2,4-cyclodiphosphate synthase | 2-phospho-4-(cytidine 5'-diphospho)-2-C-methyl-D-erythritol => 2-C-methyl-D-erythritol 2,4-cyclodiphosphate + CMP | cytosol | 4.6.1.12 | WP_044143875.1 | -
L-lactate dehydrogenase | L-Lactate + NAD+ <=> H+ + NADH + Pyruvate | cytosol | 1.1.1.27 | ROTMU0001_RS07830 | -
Pyruvate dehydrogenase | CoA + NAD+ + Pyruvate => Acetyl-CoA + CO2 + NADH | cytosol | 1.2.1.51, 1.2.4.1, 1.8.1.4, 2.3.1.12, 1.2.1.- | ROTMU0001_RS00660 | -
Acetyl-CoA C-acyltransferase (butanoyl-CoA) (r) | Acetyl-CoA + Butanoyl-CoA <=> 3-Oxohexanoyl-CoA + CoA | cytosol | 2.3.1.16, 2.3.1.9 | - | -
Acetyl-CoA carboxylase | Acetyl-CoA + ATP + Bicarbonate => ADP + H+ + Malonyl CoA + Phosphate | cytosol | 6.4.1.2 | - | -
Homoserine O trans acetylase | Acetyl-CoA + L-Homoserine => O Acetyl L homoserine + CoA | cytosol | 2.3.1.31 | ROTMU0001_RS08320 | -
Serine O-acetyltransferase | Acetyl-CoA + L-Serine => O-Acetyl-L-serine + CoA | cytosol | 2.3.1.30 | epsC [ROTMU0001_RS00180] | -
Tetrahydrodipicolinate acetyltransferase | Acetyl-CoA + H2O + 2,3,4,5-Tetrahydrodipicolinate <=> N Acetyl L 2 amino 6 oxopimelate + CoA | cytosol | 2.3.1.-, 2.3.1.89 | - | -
Pyruvate carboxylase | ATP + Bicarbonate + Pyruvate => ADP + H+ + Oxaloacetate + Phosphate | cytosol | 6.4.1.1 | - | -
Pyruvate formate lyase | CoA + Pyruvate => Acetyl-CoA + Formate | cytosol | 2.3.1.54 | - | -
Cystathionine b-lyase | L-Cystathionine + H2O => L-Homocysteine + Ammonium + Pyruvate | cytosol | 4.4.1.8 | ROTMU0001_RS08860 | -
Adenylate kinase | AMP + ATP <=> 2 ADP | cytosol | 2.7.4.3 | ROTMU0001_RS04705 | -
Alcohol dehydrogenase (ethanol) | Ethanol + NAD+ <=> Acetaldehyde + H+ + NADH | cytosol | 1.1.1.1, 1.1.1.71 | adhP [ROTMU0001_RS03295] | -
Alcohol dehydrogenase (ethanol, NADP) | Ethanol + NADP+ <=> Acetaldehyde + H+ + NADPH | cytosol | 1.1.1.1, 1.1.1.184, 1.1.1.2, 1.1.1.21, 1.1.1.71 | ROTMU0001_RS03010 | -
Alanyl aminopeptidase (cys-gly) | Cys Gly + H2O => L-Cysteine + Glycine | cytosol | 3.4.11.1, 3.4.11.2, 3.4.11.23, 3.4.13.-, 3.4.13.18 | ROTMU0001_RS05755 | -
Ap4A hydrolase | P1,P4-Bis(5'-adenosyl) tetraphosphate + H2O => 2 ADP + 2 H+ | cytosol | 3.6.1.41 | - | -
L-asparaginase | L-Asparagine + H2O => L-Aspartate + Ammonium | periplasm | 3.5.1.1, 3.5.1.38, 3.5.5.4 | ROTMU0001_RS03840 or WP_044141789.1 | -
Benzoate CoA ligase | ATP + Benzoate + CoA + 4 H+ => AMP + Benzoyl-CoA + Diphosphate | cytosol | 6.2.1.25 | - | -
Beta-glucosidase | Cellobiose + H2O <=> 2 D-Glucose | cytosol | 3.2.1.21, 3.2.1.74 | - | -
Cellobiose phosphorylase | Cellobiose + Phosphate <=> D-Glucose 1-phosphate + D-Glucose | cytosol | 2.4.1.20 | - | -
UTP-glucose-1-phosphate uridylyltransferase (irreversible) | D-Glucose 1-phosphate + H+ + UTP => Diphosphate + UDPglucose | cytosol | 2.7.7.64, 2.7.7.9 | galU [ROTMU0001_RS04950] | -
UDPglucose 4-epimerase | UDPglucose <=> UDPgalactose | cytosol | 5.1.3.2 | ROTMU0001_RS01710 or galE [ROTMU0001_RS05200] | -
UDPglucose--hexose-1-phosphate uridylyltransferase | Alpha-D-Galactose 1-phosphate + UDPglucose <=> D-Glucose 1-phosphate + UDPgalactose | cytosol | 2.7.7.12 | - | -
Phosphoglucomutase | D-Glucose 1-phosphate <=> D-Glucose 6-phosphate | cytosol | 5.4.2.2, 5.4.2.5, 5.4.2.8 | glmM [ROTMU0001_RS04770] | -
Glucose-6-phosphate phosphatase | D-Glucose 6-phosphate + H2O => D-Glucose + Phosphate | cytosol | 3.1.3.58, 3.1.3.9 | ROTMU0001_RS07150 | -
Beta glucosidase  cellobiose | Cellobiose + H2O => 2 D-Glucose | extracellular space | 3.2.1.21, 3.2.1.74 | ROTMU0001_RS06450 | -
Cytosine deaminase | Cytosine + H2O + H+ => Ammonium + Uracil | cytosol | 3.5.4.1 | ROTMU0001_RS00820 | -
Uracil phosphoribosyltransferase | 5-Phospho-alpha-D-ribose 1-diphosphate + Uracil => Diphosphate + UMP | cytosol | 2.4.2.9 | upp [ROTMU0001_RS00795] or pyrR [ROTMU0001_RS06160] | -
UMP kinase | ATP + UMP <=> ADP + UDP | cytosol | 2.7.4.14, 2.7.4.22, 2.7.4.4 | pyrH [ROTMU0001_RS06540] | -
Cytidylate kinase (CMP) | ATP + CMP <=> ADP + CDP | cytosol | 2.7.4.14, 2.7.4.25 | - | -
Ribonucleoside-diphosphate reductase (CDP) | CDP + Reduced thioredoxin => DCDP + H2O + Oxidized thioredoxin | cytosol | 1.17.4.1 | trxA [ROTMU0001_RS02840] or ROTMU0001_RS04265 or nrdI [ROTMU0001_RS06490] | -
Deoxyadenylate kinase | ATP + DAMP <=> ADP + DADP | cytosol | 2.7.4.11, 2.7.4.13, 2.7.4.3 | ROTMU0001_RS04705 | -
DATP:pyruvate O2-phosphotransferase Purine metabolism EC:2.7.1.40 | DADP + H+ + Phosphoenolpyruvate => DATP + Pyruvate | cytosol | 2.7.1.40 | pyk [ROTMU0001_RS03310] | -
Dihydroxy-acid dehydratase (2,3-dihydroxy-3-methylbutanoate) | (R)-2,3-Dihydroxy-3-methylbutanoate => 3-Methyl-2-oxobutanoate + H2O | cytosol | 4.2.1.9 | ilvD [ROTMU0001_RS08520] | -
Dihydroxy-acid dehydratase (2,3-dihydroxy-3-methylpentanoate) | (R)-2,3-Dihydroxy-3-methylpentanoate => (S)-3-Methyl-2-oxopentanoate + H2O | cytosol | 4.2.1.9 | ilvD [ROTMU0001_RS08520] | -
Dihydroxyacetone kinase | ATP + Dihydroxyacetone => ADP + Dihydroxyacetone phosphate + H+ | cytosol | 2.7.1.29 | ROTMU0001_RS01360 | -
Methylglyoxal synthase | Dihydroxyacetone phosphate => Methylglyoxal + Phosphate | cytosol | 4.2.3.3 | none (spontaneous) | -
Triose-phosphate isomerase | Dihydroxyacetone phosphate <=> Glyceraldehyde 3-phosphate | cytosol | 5.3.1.1 | ROTMU0001_RS08045 | -
Glyceraldehyde-3-phosphate dehydrogenase | Glyceraldehyde 3-phosphate + NAD+ + Phosphate <=> 3-Phospho-D-glyceroyl phosphate + H+ + NADH | cytosol | 1.2.1.12, 1.2.1.59 | gap [ROTMU0001_RS08050] or ROTMU0001_RS02480 | -
Phosphoglycerate kinase | 3-Phospho-D-glycerate + ATP <=> 3-Phospho-D-glyceroyl phosphate + ADP | cytosol | 2.7.2.3 | ROTMU0001_RS08045 | -
Transketolase | D-Erythrose 4-phosphate + D-Xylulose 5-phosphate <=> D-Fructose 6-phosphate + Glyceraldehyde 3-phosphate | cytosol | 2.2.1.1 | tkt [ROTMU0001_RS07965] | -
Mannose-6-phosphate isomerase | D-Mannose 6-phosphate <=> D-Fructose 6-phosphate | cytosol | 5.3.1.8 | ROTMU0001_RS06915 | -
Transaldolase | Sedoheptulose 7-phosphate + Glyceraldehyde 3-phosphate <=> D-Erythrose 4-phosphate + D-Fructose 6-phosphate | cytosol | 2.2.1.2 | tal [ROTMU0001_RS07970] | -
3-deoxy-D-arabino-heptulosonate 7-phosphate synthetase | D-Erythrose 4-phosphate + H2O + Phosphoenolpyruvate => 2-Dehydro-3-deoxy-D-arabino-heptonate 7-phosphate + Phosphate | cytosol | 2.5.1.54 | ROTMU0001_RS01430 | -
3-dehydroquinate synthase | 2-Dehydro-3-deoxy-D-arabino-heptonate 7-phosphate => 3-Dehydroquinate + Phosphate | cytosol | 4.2.3.4 | aroB [ROTMU0001_RS06180] | -
3-dehydroquinate dehydratase, irreversible | 3-Dehydroquinate => 3-Dehydroshikimate + H2O | cytosol | 4.2.1.10 | aroQ [ROTMU0001_RS03970] | -
Shikimate dehydrogenase | 3-Dehydroshikimate + H+ + NADPH => NADP+ + Shikimate | cytosol | 1.1.1.25, 1.1.1.282 | ROTMU0001_RS02695 or ROTMU0001_RS02510 or ROTMU0001_RS06195 | -
Shikimate kinase | ATP + Shikimate => ADP + H+ + Shikimate 5-phosphate | cytosol | 2.7.1.71 | ROTMU0001_RS06185 | -
3-phosphoshikimate 1-carboxyvinyltransferase | Phosphoenolpyruvate + Shikimate 5-phosphate => 5-O-(1-Carboxyvinyl)-3-phosphoshikimate + Phosphate | cytosol | 2.5.1.19 | aroA [ROTMU0001_RS05645] | -
Chorismate synthase | 5-O-(1-Carboxyvinyl)-3-phosphoshikimate => Chorismate + Phosphate | cytosol | 4.2.3.5 | - | -
Isochorismate synthase | Chorismate <=> Isochorismate | cytosol | 5.4.4.2 | ROTMU0001_RS03655 | -
Chorismate mutase | Chorismate => Prephenate | cytosol | 5.4.99.5 | ROTMU0001_RS05460 | -
Prephenate dehydrogenase  NADP | NADP+ + Prephenate => 3-(4-Hydroxyphenyl)pyruvate + CO2 + NADPH | cytosol | 1.3.1.13 | - | -
Prephenate dehydratase | H+ + Prephenate => CO2 + H2O + Phenylpyruvate | cytosol | 4.2.1.51, 4.2.1.91 | pheA [ROTMU0001_RS01165] | -
Anthranilate synthase 2 | Chorismate + Ammonium => Anthranilate + H+ + H2O + Pyruvate | cytosol | 4.1.3.27 | ROTMU0001_RS00300 | -
Anthranilate phosphoribosyltransferase | Anthranilate + 5-Phospho-alpha-D-ribose 1-diphosphate => Diphosphate + N-(5-Phospho-D-ribosyl)anthranilate | cytosol | 2.4.2.18 | trpD [ROTMU0001_RS05890] | -
Phosphoribosylanthranilate isomerase (irreversible) | N-(5-Phospho-D-ribosyl)anthranilate => 1-(2-Carboxyphenylamino)-1-deoxy-D-ribulose 5-phosphate | cytosol | 5.3.1.24 | - | -
Indole-3-glycerol-phosphate synthase | 1-(2-Carboxyphenylamino)-1-deoxy-D-ribulose 5-phosphate + H+ => C'-(3-Indolyl)-glycerol 3-phosphate + CO2 + H2O | cytosol | 4.1.1.48 | - | -